Ar: innate immunity interactions
Curated in InnateDB. Organism: Mus musculus.

Nfat5 physically associates with Ar promoter (physical association; Ar DNA). chromatin immunoprecipitation assay, PMID 20685965